Alanine, aspartate and glutamate metabolism and Butanoate metabolism and Tyrosine metabolism in Kluyveromyces lactis NRRL Y-1140
Subsystem of OptFlux repository model iOD907, a genome-scale metabolic model of Kluyveromyces lactis NRRL Y-1140. It holds 4 reactions and 2 genes.

- C00001 H2O + C00232_Succinate semialdehyde_C4H6O3 + C00003 NAD+ → C00004 NADH + C00080 H+ + C00042 Succinate in the mitochondrial. R00713 C4 (Succinatesemialdehyde+NAD++H2O=>Succinate+NADH+H+) (EC 1.2.1.16), encoded by UGA2B_KLULA_KLLA0F12628g or UGA2A_KLULA_KLLA0E17491g.
- C00001 H2O + C00232_Succinate semialdehyde_C4H6O3 + C00006 NADP+ → C00005 NADPH + C00080 H+ + C00042 Succinate in the cytoplasmic. R00714 C3 (Succinatesemialdehyde+NADP++H2O=>Succinate+NADPH+H+) (EC 1.2.1.16, 1.2.1.79), encoded by UGA2B_KLULA_KLLA0F12628g or UGA2A_KLULA_KLLA0E17491g.
- C00001 H2O + C00232_Succinate semialdehyde_C4H6O3 + C00006 NADP+ → C00005 NADPH + C00080 H+ + C00042 Succinate in the mitochondrial. R00714 C4 (Succinatesemialdehyde+NADP++H2O=>Succinate+NADPH+H+) (EC 1.2.1.16), encoded by UGA2B_KLULA_KLLA0F12628g or UGA2A_KLULA_KLLA0E17491g.
- C00001 H2O + C00232_Succinate semialdehyde_C4H6O3 + C00003 NAD+ → C00004 NADH + C00080 H+ + C00042 Succinate in the cytoplasmic. R00713 C3 (Succinatesemialdehyde+NAD++H2O=>Succinate+NADH+H+) (EC 1.2.1.16, 1.2.1.24), encoded by UGA2B_KLULA_KLLA0F12628g or UGA2A_KLULA_KLLA0E17491g.

Genes: UGA2B_KLULA_KLLA0F12628g, UGA2A_KLULA_KLLA0E17491g